SynGO synapse annotation of Clstn1
GO-CAM causal activity model. Organism: Mus musculus.
Rationale: Figure 5: "Calsyntenin-1 colocalizes with dendritic endosomes that transport NMDA receptor subunits" - "the considerable degree of colocalization of dendritic calsyntenin-1 puncta with both the transferrin receptor (TfR), a marker for recycling endosomes, as well as with APP, which is carried in early endosomal calsyntenin-1 vesicles (Steuble et al., 2012), indicates that dendritic calsyntenin-1-associated vesicles are involved in transport of both early and recycling endosomal organelles (Fig. 5A,B). Importantly, dendritic calsyntenin-1 also colocalizes with NMDA receptor subunits (Fig. 5C,D).". Experimental description: - "Primary dissociated hippocampal cultures were prepared from embryonic day 18 mice as described previously (Kaech and Banker, 2006)."

Annotated activities:
1. activity of Clstn1 [cell-based assay, confocal microscopy, immunodetection assay: PMID 24966372]
   occurs in: postsynaptic endosome (part of glutamatergic synapse (part of hippocampal formation)) [PMID 24966372]

Gene products: Clstn1